A biochemical reaction

## Equation
alpha-D-Glucose 6-phosphate <=> D-Fructose 6-phosphate

## Compounds
  D-Fructose 6-phosphate (C00085, C6H13O9P)
  alpha-D-Glucose 6-phosphate (C00668, C6H13O9P)

## Substrate-product pairs
  D-Fructose 6-phosphate / alpha-D-Glucose 6-phosphate (RC00376)

## Pathways
  Glycolysis / Gluconeogenesis (map00010)
  Pentose phosphate pathway (map00030)
  Amino sugar and nucleotide sugar metabolism (map00520)
  Metabolic pathways (map01100)
  Biosynthesis of secondary metabolites (map01110)
  Microbial metabolism in diverse environments (map01120)
  Carbon metabolism (map01200)
  Biosynthesis of nucleotide sugars (map01250)

## Modules
  Glycolysis (Embden-Meyerhof pathway), glucose => pyruvate (M00001)
  Pentose phosphate pathway (Pentose phosphate cycle) (M00004)

The reaction described above: alpha-D-glucose-6-phosphate aldose-ketose-isomerase
KEGG reaction R13199

## Enzymes
  glucose-6-phosphate isomerase (EC 5.3.1.9)

## Orthologs
  glucose-6-phosphate isomerase (GPI, pgi, K01810): human GPI; budding yeast PGI1; Arabidopsis PGI1, AT5G42740; E. coli pgi
  glucose-6-phosphate isomerase, archaeal (pgi1, K06859)
  transaldolase / glucose-6-phosphate isomerase (tal-pgi, K13810)
  glucose/mannose-6-phosphate isomerase (pgi-pmi, K15916)
